Receptor: Rara+Rxra+Crabp2
Organism: Mus musculus

Ligands in cell-cell communication lists:
RA (made or released through Aldh1a1+Aldh1a7): listed by CellChatDB v2; RA signalling; non-protein signaling
RA (made or released through Aldh1a2): listed by CellChatDB v2; RA signalling; non-protein signaling
RA (made or released through Aldh1a3): listed by CellChatDB v2; RA signalling; non-protein signaling